Reaction: (2E,6E)-farnesyl-diphosphate diphosphate-lyase (germacrene-C-forming)
KEGG reaction R09624

[Equation]
trans,trans-Farnesyl diphosphate <=> Germacrene C + Diphosphate

[Compounds]
* Diphosphate (C00013, H4P2O7)
* trans,trans-Farnesyl diphosphate (C00448, C15H28O7P2)
* Germacrene C (C19747, C15H24)

[Substrate-product pairs]
* trans,trans-Farnesyl diphosphate / Germacrene C (RC02587)

[Pathways]
* Sesquiterpenoid and triterpenoid biosynthesis (map00909)

[Enzymes]
* germacrene C synthase (EC 4.2.3.60)

[Orthologs]
* germacrene C synthase (SSTLE1, K15802)

[Cross-references]
* RHEA: 28305
